Sphingoglycolipid metabolism in Saccharomyces cerevisiae S288C
Subsystem of OptFlux repository model iTO977, a genome-scale metabolic model of Saccharomyces cerevisiae S288C. It holds 26 reactions and 23 genes.

- C26-CoA => long-chain acyl-CoAs in the cytoplasm. Model-specific reaction, involved in sphingoglycolipid metabolism, no gene assigned.
- sphinganine_C18H39NO2 + long-chain acyl-CoAs => coenzyme A_C21H36N7O16P3S + D-ceramide in the cytoplasm. Sphingosine N-acyltransferase LAC1 (EC 2.3.1.24), encoded by (LAG1 [YHL003C] and LIP1 [YMR298W]) or (LAC1 [YKL008C] and LIP1 [YMR298W]).
- D-ceramide => sphinganine_C18H39NO2 in the cytoplasm. Alkaline ceramidase YDC1 (EC 3.5.1.-), encoded by YPC1 [YBR183W] or YDC1 [YPL087W]. Closed in the default model.
- sphinganine_C18H39NO2 + ATP_C10H16N5O13P3 => sphinganine 1-phosphate_C18H40NO5P + ADP_C10H15N5O10P2 in the cytoplasm. Sphingoid long chain base kinase 4 (EC 2.7.1.91), encoded by LCB5 [YLR260W] or LCB4 [YOR171C].
- sphinganine 1-phosphate_C18H40NO5P => ethanolamine phosphate_C2H8NO4P + C16 aldehydes in the cytoplasm. Sphingosine-1-phosphate lyase (EC 4.1.2.27), encoded by DPL1 [YDR294C].
- sphinganine 1-phosphate_C18H40NO5P => sphinganine_C18H39NO2 + phosphate_H3O4P in the cytoplasm. Sphingosine-1-phosphate phosphatase 1 (EC 3.1.3.-), encoded by LCB3 [YJL134W] or YSR3 [YKR053C].
- sphinganine_C18H39NO2 + oxygen + NADPH_C21H30N7O17P3 => phytosphingosine_C18H39NO3 + NADP(+)_C21H28N7O17P3 in the cytoplasm. Sphingolipid C4-hydroxylase SUR2 (EC 1.-.-.-), encoded by SUR2 [YDR297W].
- phytosphingosine_C18H39NO3 + ATP_C10H16N5O13P3 => phytosphingosine 1-phosphate_C18H40NO6P + ADP_C10H15N5O10P2 in the cytoplasm. Sphingoid long chain base kinase 4 (EC 2.7.1.91), encoded by LCB5 [YLR260W] or LCB4 [YOR171C].
- phytosphingosine 1-phosphate_C18H40NO6P => ethanolamine phosphate_C2H8NO4P + C16 aldehydes in the cytoplasm. Sphingosine-1-phosphate lyase (EC 4.1.2.27), encoded by DPL1 [YDR294C].
- phytosphingosine 1-phosphate_C18H40NO6P => phytosphingosine_C18H39NO3 + phosphate_H3O4P in the cytoplasm. Sphingosine-1-phosphate phosphatase 1 (EC 3.1.3.-), encoded by LCB3 [YJL134W] or YSR3 [YKR053C].
- phytosphingosine_C18H39NO3 + long-chain acyl-CoAs => coenzyme A_C21H36N7O16P3S + P-ceramide in the cytoplasm. Sphingosine N-acyltransferase LAC1 (EC 2.3.1.24), encoded by LAG1 [YHL003C] or ((LIP1 [YMR298W] and LAC1 [YKL008C]) and LIP1 [YMR298W]).
- NADH_C21H29N7O14P2 + P-ceramide + oxygen => NADP(+)_C21H28N7O17P3 + D-ceramide in the cytoplasm. Inositolphosphorylceramide-B C-26 hydroxylase (EC 1.-.-.-), encoded by SCS7 [YMR272C]. Closed in the default model.
- 1-phosphatidyl-1D-myo-inositols_C11H17O13PR2 + D-ceramide => diglycerides_C5H6O5R2 + inositol-phosphoryl-D-ceramide in the cytoplasm. Aureobasidin A resistance protein, encoded by AUR1 [YKL004W] and KEI1 [YDR367W].
- diglycerides_C5H6O5R2 + inositol-phosphoryl-P-ceramide => 1-phosphatidyl-P-myo-inositol + P-ceramide in the cytoplasm. Inositol phosphosphingolipids phospholipase C (EC 3.1.4.-), encoded by ISC1 [YER019W].
- P-ceramide => phytosphingosine_C18H39NO3 in the cytoplasm. Alkaline ceramidase YDC1 (EC 3.5.1.-), encoded by YPC1 [YBR183W] or YDC1 [YPL087W]. Closed in the default model.
- 1-phosphatidyl-1D-myo-inositols_C11H17O13PR2 + P-ceramide => diglycerides_C5H6O5R2 + inositol-phosphoryl-P-ceramide in the cytoplasm. Aureobasidin A resistance protein, encoded by AUR1 [YKL004W] and KEI1 [YDR367W].
- diglycerides_C5H6O5R2 + inositol-phosphoryl-D-ceramide => 1-phosphatidyl-1D-myo-inositols_C11H17O13PR2 + D-ceramide in the cytoplasm. Inositol phosphosphingolipids phospholipase C (EC 3.1.4.-), encoded by ISC1 [YER019W].
- 1-phosphatidyl-1D-myo-inositols_C11H17O13PR2 + mannose-inositol-P-P-ceramide => inositol-mannose-P-inositol-P-P-ceramide in the cytoplasm. Inositolphosphotransferase 1 (EC 2.-.-.-), encoded by IPT1 [YDR072C].
- 1-phosphatidyl-1D-myo-inositols_C11H17O13PR2 + mannose-inositol-P-D-ceramide => inositol-mannose-P-inositol-P-D-ceramide in the cytoplasm. Inositolphosphotransferase 1 (EC 2.-.-.-), encoded by IPT1 [YDR072C].
- inositol-phosphoryl-P-ceramide + GDP-mannose_C16H25N5O16P2 => mannose-inositol-P-P-ceramide in the cytoplasm. Mannosyl phosphorylinositol ceramide synthase regulatory protein CSG2, encoded by (CSG2 [YBR036C] or CSH1 [YBR161W]) or SUR1 [YPL057C].
- inositol-phosphoryl-P-ceramide => 1D-myo-inositol 3-phosphate_C6H13O9P + P-ceramide in the cytoplasm. Inositol phosphosphingolipids phospholipase C (EC 3.1.4.-), encoded by ISC1 [YER019W].
- inositol-phosphoryl-D-ceramide + GDP-mannose_C16H25N5O16P2 => mannose-inositol-P-D-ceramide in the cytoplasm. Mannosyl phosphorylinositol ceramide synthase regulatory protein CSG2, encoded by (CSG2 [YBR036C] or CSH1 [YBR161W]) or SUR1 [YPL057C].
- inositol-phosphoryl-D-ceramide => 1D-myo-inositol 3-phosphate_C6H13O9P + D-ceramide in the cytoplasm. Inositol phosphosphingolipids phospholipase C (EC 3.1.4.-), encoded by ISC1 [YER019W].
- palmitoyl-CoA_C37H66N7O17P3S + L-serine_C3H7NO3 => CO2_CO2 + coenzyme A_C21H36N7O16P3S + 3-dehydrosphinganine_C18H37NO2 in the cytoplasm. Serine palmitoyltransferase 1 (EC 2.3.1.50), encoded by (LCB1 [YMR296C] and LCB2 [YDR062W]) and TSC3 [YBR058C_A].
- NADPH_C21H30N7O17P3 + 3-dehydrosphinganine_C18H37NO2 => sphinganine_C18H39NO2 + NADP(+)_C21H28N7O17P3 in the cytoplasm. 3-ketodihydrosphingosine reductase TSC10 (EC 1.1.1.102), encoded by TSC10 [YBR265W].
- phosphatidylcholines_C10H19NO8PR2 => choline phosphate_C5H14NO4P + diglycerides_C5H6O5R2 in the cytoplasm. Inositol phosphosphingolipids phospholipase C (EC 3.1.4.-), encoded by ISC1 [YER019W].

Genes: SCS7, LCB5, LCB4, IPT1, ISC1, YPC1, YDC1, TSC10, DPL1, CSG2, CSH1, SUR1, LCB1, LCB2, TSC3, AUR1, KEI1, SUR2, LCB3, YSR3, LAG1, LIP1, LAC1